# PDX1 (pancreatic and duodenal homeobox 1)

Organism: Homo sapiens
Source: TRRUST v2
Content: regulatory links found by sentence-based text mining and checked by hand

Activated targets (2):
- INS (insulin): PMID 7568086, 10426567, 10567373, 10585868, 20886630
- GCK (glucokinase): PMID 8866550
